Pbx2: innate immunity interactions
Curated in InnateDB. Organism: Mus musculus.

Complex of 6 interactors (physical association). tandem affinity purification, fibroblast, embryonic fibroblast cell line, PMID 17623278